decanoyl-AMP + holo-[ACP] = decanoyl-[ACP] + AMP + H(+)
Rhea reaction RHEA:65012

Left side:
- decanoyl-AMP [decanoyl-AMP(1−)]: CHEBI:156261; formula C20H31N5O8P, charge -1; SMILES CCCCCCCCCC(=O)OP(=O)([O-])OC[C@H]1O[C@@H](n2cnc3c(N)ncnc32)[C@H](O)[C@@H]1O
- holo-[ACP]: GENERIC:9685; reactive part O-(pantetheine-4'-phosphoryl)-L-serine residue (CHEBI:64479)
Right side:
- decanoyl-[ACP]: GENERIC:9640; reactive part O-(S-decanoylpantetheine-4'-phosphoryl)-L-serine residue (CHEBI:78468)
- AMP [adenosine 5'-monophosphate(2−)]: CHEBI:456215; formula C10H12N5O7P, charge -2; SMILES Nc1ncnc2c1ncn2[C@@H]1O[C@H](COP(=O)([O-])[O-])[C@@H](O)[C@H]1O
- H(+) [hydron]: CHEBI:15378; formula H, charge 1; SMILES [H+]
Reaction SMILES (left to right): CCCCCCCCCC(=O)OP(=O)([O-])OC[C@H]1O[C@@H](N2C=NC3=C2N=CN=C3N)[C@H](O)[C@@H]1O.*N[C@@H](COP(=O)([O-])OCC(C)(C)[C@@H](O)C(=O)NCCC(=O)NCCS)C(*)=O>>*N[C@@H](COP(=O)([O-])OCC(C)(C)[C@@H](O)C(=O)NCCC(=O)NCCSC(=O)CCCCCCCCC)C(*)=O.NC1=NC=NC2=C1N=CN2[C@@H]1O[C@H](COP(=O)([O-])[O-])[C@@H](O)[C@H]1O.[H+]
Status: approved, chemically balanced.
Comment: RHEA:65012 part of RHEA:65004
Specific form of: a medium-chain fatty acyl-AMP + holo-[ACP] = a medium-chain fatty acyl-[ACP] + AMP + H(+) (RHEA:63636)

Enzymes curated in Swiss-Prot (2 proteins, 2 organisms):
- Mycobacterium tuberculosis (strain ATCC 25618 / H37Rv): fadD10, Medium/long-chain-fatty-acid--[acyl-carrier-protein] ligase FadD10 (P9WQ55; physiological direction left-to-right; curator inference; PMID:22451903)
- Teredinibacter turnerae (strain ATCC 39867 / T7901): ttuA, Medium-chain-fatty-acid--[acyl-carrier-protein] ligase TtuA (C5BK10; curator inference; PMID:26441143)

Literature: PMID:22451903
